podocin
KEGG ortholog K18268
Symbol: NPHS2

[Pathways]
* IgSF CAM signaling (map04517)

[Diseases]
* Nephrotic syndrome (H01657)

[Functional classification]
* KEGG Orthology (KO) > Brite Hierarchies > Protein families: signaling and cellular processes > Transporters
* KEGG Orthology (KO) > Brite Hierarchies > Protein families: signaling and cellular processes > Exosome
* Transporters > Other transporters > Accessory factors involved in transport
* Exosome > Exosomal proteins > Exosomal proteins of other body fluids (saliva and urine)

[Genes in model organisms]
* Homo sapiens (human): NPHS2
* Mus musculus (house mouse): Nphs2
* Rattus norvegicus (rat): Nphs2
* Danio rerio (zebrafish): nphs2

[Cross-references]
* TC: 8.A.21.1.2

[References]
* Huber TB et al. Interaction with podocin facilitates nephrin signaling. J Biol Chem 276:41543-6 (2001) doi:10.1074/jbc.C100452200
